Organism: Mus musculus
Source: miRTarBase
Content: experimentally tested microRNA to target interactions; genes are those of the organism named

Weak evidence from HITS-CLIP聽, PMID 24038734 (1):
Wars1

microRNA: hsa-miR-5008-5p
